Organisms with evidence: Clostridioides difficile, Methanococcus aeolicus, Saccharomyces cerevisiae, Pseudomonas aeruginosa, Escherichia coli str. K-12 substr. MG1655, Arabidopsis thaliana
Source: MetaCyc
The source copy stores no step order; order and directions below are inferred from shared metabolites.

Steps:
1. (R)-2-hydroxy-4-methylpentanoyl-CoA => 4-methylpent-2-enoyl-CoA + H2O (EC 4.2.1.157)
   enzyme: (R)-2-hydroxyisocaproyl-CoA dehydratase, gene not recorded; activated by 2-hydroxyisocaproyl-CoA dehydratase activator
   enzyme: (R)-2-hydroxyisocaproyl-CoA dehydratase [[Clostridium] difficile], encoded by hadB (Q188I1), hadC (Q188I6)
   follows step 5
2. 4-methylpent-2-enoyl-CoA + NADH + H+ => 4-methylpentanoyl-CoA + NAD+ (EC 1.3.1.44)
   no enzyme is linked to this step in the database
3. L-leucine + 2-oxoglutarate <=> L-glutamate + 4-methyl-2-oxopentanoate (EC 2.6.1.6, 2.6.1.42)
   enzyme: L-leucine:2-oxoglutarate aminotransferase [Methanococcus aeolicus], encoded by ilvE (A6UWA0)
   enzyme: L-leucine:2-oxoglutarate aminotransferase [Saccharomyces cerevisiae], encoded by BAT1 (YHR208W)
   enzyme: L-leucine:2-oxoglutarate aminotransferase [Pseudomonas aeruginosa], encoded by ilvE (PA5013)
   enzyme: leucine aminotransferase [Escherichia coli], encoded by tyrB (b4054); cofactors: pyridoxal 5'-phosphate; inhibited by L-tyrosine, 3-methyl-2-oxobutanoate, L-leucine; located in cytosol
   enzyme: L-leucine:2-oxoglutarate aminotransferase [Arabidopsis thaliana], encoded by TAA1 (At1g70560); located in cytoplasm
   enzyme: leucine transaminase [Escherichia coli], encoded by ilvE (b3770); cofactors: pyridoxal 5'-phosphate; located in cytosol
4. 4-methyl-2-oxopentanoate + NADH + H+ => (R)-2-hydroxy-4-methylpentanoate + NAD+ (EC 1.1.1.345)
   enzyme: 4-methyl-2-oxopentanoate reductase [[Clostridium] difficile], encoded by ldhA (Q188H7)
5. 4-methylpentanoyl-CoA + (R)-2-hydroxy-4-methylpentanoate => 4-methylpentanoate + (R)-2-hydroxy-4-methylpentanoyl-CoA (EC 2.8.3.24)
   enzyme: (R)-2-hydroxy-4-methylpentanoate CoA-transferase [[Clostridium] difficile], encoded by hadA (Q188I3)
   follows step 2

Genes (8): hadB, hadC, ilvE, BAT1, tyrB, TAA1, ldhA, hadA

Pathway name: L-leucine degradation IV (reductive Stickland reaction)

Identifier: PWY-7767
Synonyms: L-leucine fermentation
Pathway class: L-leucine Degradation; Stickland Fermentation (Reductive Branch)
Expected taxonomic range: Bacteria
